EC 3.1.3.48: protein-tyrosine-phosphatase (BRENDA) (part 19 of 26)
Reaction: [a protein]-tyrosine phosphate + H2O = [a protein]-tyrosine + phosphate
Application in Mus musculus: medicine (homozygous enzyme-deficient animal, hyperresponsive to insulin and leptin and resistant to diet-induced obesity. Liver-specific re-expression of PTP1B leads to marked attenuation of their enhanced insulin sensitivity in correlation with decreased insulin-stimulated tyrosyl phosphorylation of the insulin receptor and insulin receptor substrate 2-associated phosphatidylinositide 3-kinase activity. Preferential dephosphorylation of Y1162/1163 of insulin receptor) [Haj 2005]; pharmacology (inhibition of the regulatory interaction in TCPTP is a desirable strategy for TCPTP activation and attenuation of oncogenic receptor tyrosine kinase signalling) [Mattila 2010]
Names used in Mus musculus: PTP36 [Aoyama 1999]; FLP1 [Dosil 1996]; protein tyrosine phosphatase alpha [Maksumova 2005, Sun 2012]; HEPTP [Tiganis 2007, McAlees 2009]; protein tyrosine phosphatase [Tiganis 2007, Hendriks 2009, Granot-Attas 2008, Young 2008, Mattila 2010, Zhou 2010, Iype 2010, Harris 2013, Hengge 2015, Clarke 2017]; PTP [Tiganis 2007, Hendriks 2009, Granot-Attas 2008, Young 2008, Harris 2013, Hengge 2015, Schneble 2017]; PTP-1B [Tiganis 2007]; PTP-MEG2 [Tiganis 2007]; PTP-PEST [Tiganis 2007]; PTPN1 [Tiganis 2007, Hengge 2015]; PTPN11 [Tiganis 2007]; PTPN12 [Tiganis 2007]; PTPN2 [Tiganis 2007]; PTPN5 [Tiganis 2007]; PTPN6 [Tiganis 2007]; PTPN7 [Tiganis 2007]; PTPN9 [Tiganis 2007]; SHP-1 [Tiganis 2007, Granot-Attas 2008, Zhou 2010, Iype 2010]; SHP-2 [Tiganis 2007]; STEP [Tiganis 2007, Xu 2012]; striatal-enriched PTP [Tiganis 2007]; TCPTP [Tiganis 2007, Mattila 2010, Fukuda 2010]; R2B phosphatase [Besco 2006]; receptor protein tyrosine phosphatase rho [Besco 2006]; RPTPrho/PTPRT [Besco 2006]; protein tyrosine phosphatase epsilon [Kraut-Cohen 2008]; PTP epsilon [Kraut-Cohen 2008]; PTPBR7 (membrane isoform) [Noordman 2006]; PTPPBSgamma (cytosolic isoform) [Noordman 2006]; PTPRR [Noordman 2006]; PTPalpha [Tiran 2006, Sun 2012]; PTPepsilon [Tiran 2006]; tyrosine phosphatase alpha [Tiran 2006]; tyrosine phosphatase epsilon [Tiran 2006]; PTP-SL (receptor-type isoform) [Hendriks 2009]; PTPBR7 (receptor-type isoform) [Hendriks 2009]; PTPPBSgamma-37 (cytosolic isoform) [Hendriks 2009]; PTPPBSgamma-42 (cytosolic isoform) [Hendriks 2009]; protein tyrosine phosphatase 1B [Nakamura 2008, Fukuda 2010, Xue 2009, Song 2013]; PTP1B [Nakamura 2008, Fukuda 2010, Song 2013]; cyt-PTPepsilon (non-receptor-type isoform of PTPepsilon) [Granot-Attas 2008]; p65 PTPepsilon [Granot-Attas 2008]; p67 PTPepsilon [Granot-Attas 2008]; PTP-PEST (a non-receptor protein tyrosine phosphatase) [Granot-Attas 2008]; PTPepsilon (belongs to the receptor-type branch of the PTP family) [Granot-Attas 2008]; PTPepsilonC (non-receptor-type isoform of PTPepsilon) [Granot-Attas 2008]; PTPepsilonM (receptor-type isoform of PTPepsilon) [Granot-Attas 2008]; RPTPepsilon (receptor-type isoform of PTPepsilon) [Granot-Attas 2008]; Src homology 2 domain-containing phosphatase-1 [Granot-Attas 2008]; protein-tyrosine phosphatase alpha [Samayawardhena 2008]; PTPalpha (a receptor-type protein-tyrosine phosphatase) [Samayawardhena 2008]; hematopoietic protein tyrosine phosphatase [McAlees 2009]; PTPN4 [Young 2008]
Names used in Mus musculus: PTPN4/PTP-MEG1 (a PTPH1-family member) [Young 2008]; PTPN3 (a non-receptor protein tyrosine phosphatase) [Bauler 2008]; PTPN4 (a non-receptor protein tyrosine phosphatase) [Bauler 2008]; non-receptor protein tyrosine phosphatase [Mattila 2010]; T-cell protein tyrosine phosphatase [Mattila 2010, Fukuda 2010]; TCPTP/TC45 [Mattila 2010]; CD45 protein tyrosine phosphatase [Fukuda 2010]; LAR [Fukuda 2010]; leucocyte common antigen-related protein tyrosine phosphatase [Fukuda 2010]; protein tyrosine phosphatase H1 [Patrignani 2010]; PTPH1 [Patrignani 2010]; SHP-1 is a member of SH2 domain-containing PTP subfamily [Zhou 2010]; PTPB1 [Xue 2009]; tyrosine phosphatase Src homology region 2 domain-containing phosphatase 1 [Iype 2010]; SHP2 [Harris 2013]; striatal-enriched protein-tyrosine phosphatase [Xu 2012]; protein-tyrosine phosphatase [Hengge 2015, Schneble 2017]; PTP1 [Hengge 2015]; Pgp [Segerer 2018, Seifried 2016]; AUM [Seifried 2016]; CD148 [Schneble 2017]; density-enhanced phosphatase-1 [Schneble 2017]; DEP-1 [Schneble 2017]; DEP-1 phosphatase [Schneble 2017]; PTPRJ [Schneble 2017]; PTPN22 [Clarke 2017]; tyrosine-protein phosphatase non-receptor type 22 (UniProt) [Clarke 2017]

Protein in Mycobacterium tuberculosis: isozymes MPtpA, MPtpB [Koul 2000]; ptpA (P9WIA1) [Madhurantakam 2005, Rawls 2009, Stehle 2012, Margenat 2015]; MT0162 (P96830) [Grundner 2005]; studied in [Noeren-Mueller 2008, Chiaradia 2008, Tan 2009, Chandra 2010, Heneberg 2014, He 2013]
Reaction and mechanism in Mycobacterium tuberculosis: [a protein]-tyrosine phosphate + H2O = [a protein]-tyrosine + phosphate (mechanism of the dephosphorylation catalysed by MptpA) [Chandra 2010]
Natural substrates and products in Mycobacterium tuberculosis: [a protein]-tyrosine phosphate + H2O -> [a protein]-tyrosine + phosphate [Heneberg 2014, Stehle 2012, He 2013, Margenat 2015]; [ATP synthase]-tyrosine phosphate + H2O -> [ATP synthase]-tyrosine + phosphate [Margenat 2015]; [cytosolic 6-phosphofructokinase]-tyrosine phosphate + H2O -> [cytosolic 6-phosphofructokinase]-tyrosine + phosphate [Margenat 2015]; [sulfide quinone oxidoreductase]-tyrosine phosphate + H2O -> [sulfide quinone oxidoreductase]-tyrosine + phosphate [Margenat 2015]; [trifunctional enzyme]-tyrosine phosphate + H2O -> [trifunctional enzyme]-tyrosine + phosphate [Margenat 2015]
Substrates and products in Mycobacterium tuberculosis: both isozymes act only on phosphotyrosine residues [Koul 2000]; tyrosine-phosphorylated myelin basic protein + H2O -> myelin basic protein + phosphate [Koul 2000]; 4-nitrophenyl phosphate + H2O -> 4-nitrophenol + phosphate [Noeren-Mueller 2008, Chiaradia 2008, Stehle 2012, He 2013]; [trifunctional enzyme]-tyrosine phosphate + H2O -> [trifunctional enzyme]-tyrosine + phosphate (also dephosphorylates the human trifunctional enzyme) [Margenat 2015]
Inhibitors (-) in Mycobacterium tuberculosis: not inhibitory: okadaic acid [Koul 2000]; sodium orthovanadate [Koul 2000]; methyl (6S,10S)-12-(2-chloro-3-hydroxybenzyl)-9-oxo-6,7,8,9,10,11-hexahydro-5H-6,10-epiminocycloocta[b]indole-8-carboxylate [Noeren-Mueller 2008]; methyl (6S,10S)-12-(2-fluoro-5-iodobenzyl)-9-oxo-6,7,8,9,10,11-hexahydro-5H-6,10-epiminocycloocta[b]indole-8-carboxylate [Noeren-Mueller 2008]; methyl (6S,10S)-12-(2-hydroxybenzyl)-9-oxo-6,7,8,9,10,11-hexahydro-5H-6,10-epiminocycloocta[b]indole-8-carboxylate (absolutely specific for MptpB, no inhibition of MptpA) [Noeren-Mueller 2008]; methyl (6S,10S)-12-(3,4-dichlorobenzyl)-9-oxo-6,7,8,9,10,11-hexahydro-5H-6,10-epiminocycloocta[b]indole-8-carboxylate (absolutely specific for MptpB, no inhibition of MptpA) [Noeren-Mueller 2008]; methyl (6S,10S)-12-(3,4-difluorobenzyl)-9-oxo-6,7,8,9,10,11-hexahydro-5H-6,10-epiminocycloocta[b]indole-8-carboxylate [Noeren-Mueller 2008]; methyl (6S,10S)-12-(3-bromo-4-fluorobenzyl)-9-oxo-6,7,8,9,10,11-hexahydro-5H-6,10-epiminocycloocta[b]indole-8-carboxylate (absolutely specific for MptpB, no inhibition of MptpA) [Noeren-Mueller 2008]; methyl (6S,10S)-12-(3-hydroxybenzyl)-9-oxo-6,7,8,9,10,11-hexahydro-5H-6,10-epiminocycloocta[b]indole-8-carboxylate (absolutely specific for MptpB, no inhibition of MptpA) [Noeren-Mueller 2008]; methyl (6S,10S)-12-benzyl-9-oxo-6,7,8,9,10,11-hexahydro-5H-6,10-epiminocycloocta[b]indole-8-carboxylate [Noeren-Mueller 2008]; methyl (6S,10S)-12-[(4,6-dichloro-2H-chromen-3-yl)methyl]-9-oxo-6,7,8,9,10,11-hexahydro-5H-6,10-epiminocycloocta[b]indole-8-carboxylate (absolutely specific for MptpB, no inhibition of MptpA) [Noeren-Mueller 2008]; methyl (6S,10S)-12-[(4-chloro-6-fluoro-2H-chromen-3-yl)methyl]-9-oxo-6,7,8,9,10,11-hexahydro-5H-6,10-epiminocycloocta[b]indole-8-carboxylate (absolutely specific for MptpB, no inhibition of MptpA, inhibition kinetics, overview) [Noeren-Mueller 2008]; methyl (6S,10S)-12-[(5-chloro-1H-indol-3-yl)methyl]-9-oxo-6,7,8,9,10,11-hexahydro-5H-6,10-epiminocycloocta[b]indole-8-carboxylate (absolutely specific for MptpB, no inhibition of MptpA) [Noeren-Mueller 2008]; methyl (6S,10S)-12-[(5-methylfuran-2-yl)methyl]-9-oxo-6,7,8,9,10,11-hexahydro-5H-6,10-epiminocycloocta[b]indole-8-carboxylate (absolutely specific for MptpB, no inhibition of MptpA) [Noeren-Mueller 2008]; methyl (6S,10S)-9-hydroxy-12-(3-hydroxybenzyl)-6,7,8,9,10,11-hexahydro-5H-6,10-epiminocycloocta[b]indole-8-carboxylate [Noeren-Mueller 2008]; methyl (6S,10S)-9-oxo-12-(pyridin-3-ylmethyl)-6,7,8,9,10,11-hexahydro-5H-6,10-epiminocycloocta[b]indole-8-carboxylate [Noeren-Mueller 2008]
Inhibitors (-) in Mycobacterium tuberculosis: (2E)-1-(2'-hydroxyphenyl)-3-(1-naphthyl)-2-propen-1-one (76% inhibition at 0.025 mM) [Chiaradia 2008]; (2E)-1-(2,4-dimethoxyphenyl)-3-(naphthalen-1-yl)prop-2-en-1-one (20% inhibition at 0.025 mM) [Chiaradia 2008]; (2E)-1-(2,4-dimethoxyphenyl)-3-(naphthalen-2-yl)prop-2-en-1-one [Chiaradia 2008]; (2E)-1-(2,5-dimethoxyphenyl)-3-(2-naphthyl)-2-propen-1-one (58% inhibition at 0.025 mM) [Chiaradia 2008]; (2E)-1-(2,5-dimethoxyphenyl)-3-(naphth-1-yl)-2-propen-1-one (46% inhibition at 0.025 mM) [Chiaradia 2008]; (2E)-1-(2-hydroxy-4,6-dimethoxyphenyl)-3-(3-nitrophenyl)prop-2-en-1-one (8% inhibition at 0.025 mM) [Chiaradia 2008]; (2E)-1-(2-hydroxy-4,6-dimethoxyphenyl)-3-(naphthalen-1-yl)prop-2-en-1-one (16% inhibition at 0.025 mM) [Chiaradia 2008]; (2E)-1-(2-hydroxyphenyl)-3-(naphthalen-2-yl)prop-2-en-1-one (26% inhibition at 0.025 mM) [Chiaradia 2008]; (2E)-1-(3,4-dimethoxyphenyl)-3-(2-naphthyl)-2-propen-1-one [Chiaradia 2008]; (2E)-1-(3,4-dimethoxyphenyl)-3-(naphthalen-2-yl)prop-2-en-1-one (68.5% inhibition at 0.025 mM) [Chiaradia 2008]; (2E)-1-(3-hydroxyphenyl)-3-(naphthalen-1-yl)prop-2-en-1-one (20% inhibition at 0.025 mM) [Chiaradia 2008]; (2E)-1-(3-methoxy-4-hydroxyphenyl)-3-(2-naphthyl)-2-propen-1-one [Chiaradia 2008]; (2E)-1-(3-methoxyphenyl)-3-(naphthalen-2-yl)prop-2-en-1-one (18.5% inhibition at 0.025 mM) [Chiaradia 2008]; (2E)-1-(4-bromophenyl)-3-(naphthalen-1-yl)prop-2-en-1-one (25% inhibition at 0.025 mM) [Chiaradia 2008]; (2E)-1-(4-bromophenyl)-3-(naphthalen-2-yl)prop-2-en-1-one (11% inhibition at 0.025 mM) [Chiaradia 2008]; (2E)-1-(4-hydroxy-3-methoxyphenyl)-3-(naphthalen-2-yl)prop-2-en-1-one (39% inhibition at 0.025 mM) [Chiaradia 2008]; (2E)-1-(4-methoxyphenyl)-3-(naphthalen-1-yl)prop-2-en-1-one (18% inhibition at 0.025 mM) [Chiaradia 2008]; (2E)-3-(1,3-benzodioxol-5-yl)-1-(2,4-dimethoxyphenyl)prop-2-en-1-one (8% inhibition at 0.025 mM) [Chiaradia 2008]; (2E)-3-(1,3-benzodioxol-5-yl)-1-(2,5-dimethoxyphenyl)prop-2-en-1-one (9% inhibition at 0.025 mM) [Chiaradia 2008]; (2E)-3-(1,3-benzodioxol-5-yl)-1-(2-hydroxyphenyl)prop-2-en-1-one [Chiaradia 2008]; (2E)-3-(1,3-benzodioxol-5-yl)-1-(3,4,5-trimethoxyphenyl)prop-2-en-1-one (18% inhibition at 0.025 mM) [Chiaradia 2008]; (2E)-3-(1,3-benzodioxol-5-yl)-1-(3,4-dimethoxyphenyl)prop-2-en-1-one [Chiaradia 2008]; (2E)-3-(1,3-benzodioxol-5-yl)-1-(3-nitrophenyl)prop-2-en-1-one (26% inhibition at 0.025 mM) [Chiaradia 2008]; (2E)-3-(1,3-benzodioxol-5-yl)-1-(4-bromophenyl)prop-2-en-1-one (14% inhibition at 0.025 mM) [Chiaradia 2008]
Inhibitors (-) in Mycobacterium tuberculosis: (2E)-3-(1,3-benzodioxol-5-yl)-1-(4-hydroxy-3-methoxyphenyl)prop-2-en-1-one (20% inhibition at 0.025 mM) [Chiaradia 2008]; (2E)-3-(1,3-benzodioxol-5-yl)-1-(4-methoxyphenyl)prop-2-en-1-one (6% inhibition at 0.025 mM) [Chiaradia 2008]; (2E)-3-(1,3-benzodioxol-5-yl)-1-(4-nitrophenyl)prop-2-en-1-one (19.5% inhibition at 0.025 mM) [Chiaradia 2008]; (2E)-3-(1,3-benzodioxol-5-yl)-1-phenylprop-2-en-1-one [Chiaradia 2008]; (2E)-3-(3,4-dichlorophenyl)-1-(2,4,6-trimethoxyphenyl)prop-2-en-1-one [Chiaradia 2008]; (2E)-3-(3-chlorophenyl)-1-(2,4,6-trimethoxyphenyl)prop-2-en-1-one [Chiaradia 2008]; (2E)-3-(3-chlorophenyl)-1-(2-hydroxy-4,6-dimethoxyphenyl)prop-2-en-1-one (13% inhibition at 0.025 mM) [Chiaradia 2008]; (2E)-3-(3-nitrophenyl)-1-(2,4,6-trimethoxyphenyl)prop-2-en-1-one [Chiaradia 2008]; (2E)-3-(naphthalen-1-yl)-1-(3,4,5-trimethoxyphenyl)prop-2-en-1-one [Chiaradia 2008]; (2E)-3-(naphthalen-1-yl)-1-(3-nitrophenyl)prop-2-en-1-one (12% inhibition at 0.025 mM) [Chiaradia 2008]; (2E)-3-(naphthalen-1-yl)-1-(4-nitrophenyl)prop-2-en-1-one (18% inhibition at 0.025 mM) [Chiaradia 2008]; (2E)-3-(naphthalen-1-yl)-1-phenylprop-2-en-1-one (37% inhibition at 0.025 mM) [Chiaradia 2008]; (2E)-3-(naphthalen-2-yl)-1-(3,4,5-trimethoxyphenyl)prop-2-en-1-one (9% activation at 0.025 mM) [Chiaradia 2008]; (2E)-3-(naphthalen-2-yl)-1-(3-nitrophenyl)prop-2-en-1-one (16% inhibition at 0.025 mM) [Chiaradia 2008]; (2E)-3-(naphthalen-2-yl)-1-(4-nitrophenyl)prop-2-en-1-one (11% inhibition at 0.025 mM) [Chiaradia 2008]; (2E)-3-(naphthalen-2-yl)-1-phenylprop-2-en-1-one (12% inhibition at 0.025 mM) [Chiaradia 2008]; synthesis and inhibitory activity of 38 synthetic chalcones towards PtpA, the predominant factor for the activity is the molecule planarity/hydrophobicity and the nature of the substituents, structure-activity analysis, overview. No inhibition by 3a, 3b, 3c, 4h, 5l, 6d, 6g, and 6j [Chiaradia 2008]; (difluoro[4-[(2,2,2-trifluoroethyl)carbamoyl]phenyl]methyl)phosphonic acid [Rawls 2009]; (difluoro[4-[(2-fluorophenyl)carbamoyl]phenyl]methyl)phosphonic acid [Rawls 2009]; (difluoro[4-[(2-phenylethyl)carbamoyl]phenyl]methyl)phosphonic acid [Rawls 2009]; (difluoro[4-[(3-fluorophenyl)carbamoyl]phenyl]methyl)phosphonic acid [Rawls 2009]; (difluoro[4-[(4-fluorophenyl)carbamoyl]phenyl]methyl)phosphonic acid [Rawls 2009]; (difluoro[4-[(phenylamino)methyl]phenyl]methyl)phosphonic acid [Rawls 2009]; (difluoro[4-[2-oxo-2-(phenylamino)ethyl]phenyl]methyl)phosphonic acid [Rawls 2009]
Inhibitors (-) in Mycobacterium tuberculosis: (difluoro[4-[methyl(phenyl)carbamoyl]phenyl]methyl)phosphonic acid [Rawls 2009]; 4-[difluoro(phosphono)methyl]benzoic acid [Rawls 2009]; inhibitor synthesis, structure-activity relationships, overview [Rawls 2009]; [(1-benzyl-1H-indazol-5-yl)(difluoro)methyl]phosphonic acid [Rawls 2009]; [(2-benzyl-2H-indazol-5-yl)(difluoro)methyl]phosphonic acid [Rawls 2009]; [(4-bromophenyl)(difluoro)methyl]phosphonic acid [Rawls 2009]; [(4-[[3,5-bis(trifluoromethyl)phenyl]carbamoyl]phenyl)(difluoro)methyl]phosphonic acid [Rawls 2009]; [(4-[[4-bromo-3,5-bis(trifluoromethyl)phenyl]carbamoyl]phenyl)(difluoro)methyl]phosphonic acid (selectivity with different PTPs, overview) [Rawls 2009]; [(4-[[4-bromo-3-(trifluoromethyl)phenyl]carbamoyl]phenyl)(difluoro)methyl]phosphonic acid [Rawls 2009]; [(4-[[4-chloro-3-(trifluoromethyl)phenyl]carbamoyl]phenyl)(difluoro)methyl]phosphonic acid [Rawls 2009]; [biphenyl-4-yl(difluoro)methyl]phosphonic acid [Rawls 2009]; [difluoro(4-nitrophenyl)methyl]phosphonic acid [Rawls 2009]; [difluoro(4-[[2-(trifluoromethyl)phenyl]carbamoyl]phenyl)methyl]phosphonic acid [Rawls 2009]; [difluoro(4-[[3-(trifluoromethyl)phenyl]carbamoyl]phenyl)methyl]phosphonic acid [Rawls 2009]; [difluoro(4-[[4-(trifluoromethyl)phenyl]carbamoyl]phenyl)methyl]phosphonic acid [Rawls 2009]; [difluoro(4-[[4-fluoro-3-(trifluoromethyl)phenyl]carbamoyl]phenyl)methyl]phosphonic acid [Rawls 2009]; [difluoro[3-(phenylcarbamoyl)phenyl]methyl]phosphonic acid [Rawls 2009]; [difluoro[4-(1,3-thiazol-2-ylcarbamoyl)phenyl]methyl]phosphonic acid [Rawls 2009]; [difluoro[4-(1-methyl-1H-pyrazol-4-yl)phenyl]methyl]phosphonic acid [Rawls 2009]; [difluoro[4-(methylcarbamoyl)phenyl]methyl]phosphonic acid [Rawls 2009]; [difluoro[4-(phenoxymethyl)phenyl]methyl]phosphonic acid [Rawls 2009]; [difluoro[4-(phenylcarbamoyl)phenyl]methyl]phosphonic acid [Rawls 2009]; [difluoro[4-(phenylsulfamoyl)phenyl]methyl]phosphonic acid [Rawls 2009]; [difluoro[4-(propan-2-ylcarbamoyl)phenyl]methyl]phosphonic acid [Rawls 2009]; [[4-(1H-benzimidazol-2-ylcarbamoyl)phenyl](difluoro)methyl]phosphonic acid [Rawls 2009]; [[4-(benzoylamino)phenyl](difluoro)methyl]phosphonic acid [Rawls 2009]; [[4-(benzylcarbamoyl)phenyl](difluoro)methyl]phosphonic acid [Rawls 2009]; [[4-([[3,5-bis(trifluoromethyl)phenyl]carbamoyl]amino)phenyl](difluoro)methyl]phosphonic acid [Rawls 2009]; [[4-[(1-ethylpiperidin-4-yl)carbamoyl]phenyl](difluoro)methyl]phosphonic acid [Rawls 2009]; [[4-[(2-bromophenyl)carbamoyl]phenyl](difluoro)methyl]phosphonic acid [Rawls 2009]
Inhibitors (-) in Mycobacterium tuberculosis: [[4-[(2-chlorophenyl)carbamoyl]phenyl](difluoro)methyl]phosphonic acid [Rawls 2009]; [[4-[(3-bromophenyl)carbamoyl]phenyl](difluoro)methyl]phosphonic acid [Rawls 2009]; [[4-[(3-chlorophenyl)carbamoyl]phenyl](difluoro)methyl]phosphonic acid [Rawls 2009]; [[4-[(4-bromophenyl)carbamoyl]phenyl](difluoro)methyl]phosphonic acid [Rawls 2009]; [[4-[(4-chlorophenyl)carbamoyl]phenyl](difluoro)methyl]phosphonic acid [Rawls 2009]; F1S-6C-W11 [Tan 2009]; H1-5C-W11 [Tan 2009]; PTP bidentate inhibitor library synthesis and screening, overview. The bidentate inhibitors have three components: 1. the warheads, alkyne-containing N-phenyloxamic acids that are cell-permeable, potent bioisosteric phosphotyrosine mimics, 2. a variety of different types of building blocks that act as the secondary-site binders, and 3. azide-containing linkers of different lengths joining the warhead and the building blocks, overview [Tan 2009]; (3S,6S,9R)-3,6-dimethyl-9-[(R)-phenyl(phenylamino)methyl]-1,4,7-triazecane-2,5,8-trione [Chandra 2010]; (3S,6S,9R,12R)-3,6,9-trimethyl-12-[(R)-phenyl(phenylamino)methyl]-1,4,7,10-tetraazacyclotridecane-2,5,8,11-tetrone [Chandra 2010]; (3S,9R)-3-(4-hydroxybenzyl)-9-[(R)-phenyl(phenylamino)methyl]-1,4,7-triazecane-2,5,8-trione [Chandra 2010]; (6R)-6-[(R)-phenyl(phenylamino)methyl]-1,4-diazepane-2,5-dione [Chandra 2010]; (9R)-9-[(R)-furan-2-yl(phenylamino)methyl]-1,4,7-triazecane-2,5,8-trione [Chandra 2010]; (9R)-9-[(R)-phenyl(phenylamino)methyl]-1,4,7-triazecane-2,5,8-trione [Chandra 2010]; benzyl (3R,6S)-4,9-dioxo-3-[(R)-phenyl(phenylamino)methyl]-1,5-diazonane-6-carboxylate [Chandra 2010]; design of structure based cyclic peptide inhibitors, synthesis involves a crucial intramolecular transamidation via a ring opening reaction. All the compounds show moderate to good inhibitory activities against MPtpA in micromolar concentrations, enzyme docking study, overview [Chandra 2010]; S-nitrosoglutathione (S-nitrosoglutathione treatment decreases the catalytic activity parameters of PtpA by half) [Heneberg 2014]; 6-hydroxy-2-phenyl-3-((3-trifluoromethyl)phenyl)benzofuran-5-carboxylic acid (most potent, reversible and noncompetitive inhibitor, highly selective towards isoform PTPB) [He 2013]; sodium ortho-vanadate [Margenat 2015]
Ki in Mycobacterium tuberculosis: 0.00134 mM for methyl (6S,10S)-12-[(4-chloro-6-fluoro-2H-chromen-3-yl)methyl]-9-oxo-6,7,8,9,10,11-hexahydro-5H-6,10-epiminocycloocta[b]indole-8-carboxylate (inhibition of MptpB) [Noeren-Mueller 2008]; 0.0014 mM for [(4-[[4-bromo-3,5-bis(trifluoromethyl)phenyl]carbamoyl]phenyl)(difluoro)methyl]phosphonic acid (pH 6.2, 37°C) [Rawls 2009]; 0.0031 mM for [[4-([[3,5-bis(trifluoromethyl)phenyl]carbamoyl]amino)phenyl](difluoro)methyl]phosphonic acid (pH 6.2, 37°C) [Rawls 2009]; 0.0033 mM for [(4-[[3,5-bis(trifluoromethyl)phenyl]carbamoyl]phenyl)(difluoro)methyl]phosphonic acid (pH 6.2, 37°C) [Rawls 2009]; 0.0049 mM for [(4-[[4-bromo-3-(trifluoromethyl)phenyl]carbamoyl]phenyl)(difluoro)methyl]phosphonic acid (pH 6.2, 37°C) [Rawls 2009]; 0.006 mM for [(4-[[4-chloro-3-(trifluoromethyl)phenyl]carbamoyl]phenyl)(difluoro)methyl]phosphonic acid (pH 6.2, 37°C) [Rawls 2009]; 0.0103 mM for [[4-[(4-bromophenyl)carbamoyl]phenyl](difluoro)methyl]phosphonic acid (pH 6.2, 37°C) [Rawls 2009]; 0.0107 mM for [difluoro(4-[[3-(trifluoromethyl)phenyl]carbamoyl]phenyl)methyl]phosphonic acid (pH 6.2, 37°C) [Rawls 2009]; 0.0114 mM for [difluoro(4-[[4-fluoro-3-(trifluoromethyl)phenyl]carbamoyl]phenyl)methyl]phosphonic acid (pH 6.2, 37°C) [Rawls 2009]; 0.0168 mM for [[4-[(4-chlorophenyl)carbamoyl]phenyl](difluoro)methyl]phosphonic acid (pH 6.2, 37°C) [Rawls 2009]; 0.0182 mM for [[4-[(3-bromophenyl)carbamoyl]phenyl](difluoro)methyl]phosphonic acid (pH 6.2, 37°C) [Rawls 2009]; 0.0185 mM for [difluoro(4-[[4-(trifluoromethyl)phenyl]carbamoyl]phenyl)methyl]phosphonic acid (pH 6.2, 37°C) [Rawls 2009]; 0.0227 mM for (difluoro[4-[(4-fluorophenyl)carbamoyl]phenyl]methyl)phosphonic acid (pH 6.2, 37°C) [Rawls 2009]; 0.024 mM for [difluoro[4-(phenylcarbamoyl)phenyl]methyl]phosphonic acid (pH 6.2, 37°C) [Rawls 2009]; 0.033 mM for [difluoro[4-(1,3-thiazol-2-ylcarbamoyl)phenyl]methyl]phosphonic acid (pH 6.2, 37°C) [Rawls 2009]; 0.0349 mM for [[4-[(3-chlorophenyl)carbamoyl]phenyl](difluoro)methyl]phosphonic acid (pH 6.2, 37°C) [Rawls 2009]; 0.0418 mM for (difluoro[4-[(3-fluorophenyl)carbamoyl]phenyl]methyl)phosphonic acid (pH 6.2, 37°C) [Rawls 2009]; 0.0431 mM for [[4-(benzylcarbamoyl)phenyl](difluoro)methyl]phosphonic acid (pH 6.2, 37°C) [Rawls 2009]; 0.0446 mM for [[4-[(2-bromophenyl)carbamoyl]phenyl](difluoro)methyl]phosphonic acid (pH 6.2, 37°C) [Rawls 2009]; 0.0497 mM for (difluoro[4-[(2,2,2-trifluoroethyl)carbamoyl]phenyl]methyl)phosphonic acid (pH 6.2, 37°C) [Rawls 2009]
Ki in Mycobacterium tuberculosis: 0.0548 mM for [difluoro(4-[[2-(trifluoromethyl)phenyl]carbamoyl]phenyl)methyl]phosphonic acid (pH 6.2, 37°C) [Rawls 2009]; 0.0616 mM for (difluoro[4-[(2-phenylethyl)carbamoyl]phenyl]methyl)phosphonic acid (pH 6.2, 37°C) [Rawls 2009]; 0.0655 mM for [[4-(benzoylamino)phenyl](difluoro)methyl]phosphonic acid (pH 6.2, 37°C) [Rawls 2009]; 0.068 mM for [[4-[(2-chlorophenyl)carbamoyl]phenyl](difluoro)methyl]phosphonic acid (pH 6.2, 37°C) [Rawls 2009]; 0.0754 mM for [difluoro(4-nitrophenyl)methyl]phosphonic acid (pH 6.2, 37°C) [Rawls 2009]; 0.0844 mM for [(2-benzyl-2H-indazol-5-yl)(difluoro)methyl]phosphonic acid (pH 6.2, 37°C) [Rawls 2009]; 0.0923 mM for [(4-bromophenyl)(difluoro)methyl]phosphonic acid (pH 6.2, 37°C) [Rawls 2009]; 0.1 mM for [difluoro[3-(phenylcarbamoyl)phenyl]methyl]phosphonic acid (above, pH 6.2, 37°C) [Rawls 2009]; 0.1 mM for (difluoro[4-[2-oxo-2-(phenylamino)ethyl]phenyl]methyl)phosphonic acid (above, pH 6.2, 37°C) [Rawls 2009]; 0.1 mM for 4-[difluoro(phosphono)methyl]benzoic acid (above, pH 6.2, 37°C) [Rawls 2009]; 0.1 mM for [difluoro[4-(methylcarbamoyl)phenyl]methyl]phosphonic acid (above, pH 6.2, 37°C) [Rawls 2009]; 0.1 mM for [difluoro[4-(phenoxymethyl)phenyl]methyl]phosphonic acid (above, pH 6.2, 37°C) [Rawls 2009]; 0.1 mM for [(1-benzyl-1H-indazol-5-yl)(difluoro)methyl]phosphonic acid (above, pH 6.2, 37°C) [Rawls 2009]; 0.1 mM for [[4-[(1-ethylpiperidin-4-yl)carbamoyl]phenyl](difluoro)methyl]phosphonic acid (above, pH 6.2, 37°C) [Rawls 2009]; 0.1 mM for (difluoro[4-[(2-fluorophenyl)carbamoyl]phenyl]methyl)phosphonic acid (above, pH 6.2, 37°C) [Rawls 2009]; 0.1 mM for (difluoro[4-[methyl(phenyl)carbamoyl]phenyl]methyl)phosphonic acid (above, pH 6.2, 37°C) [Rawls 2009]; 0.1 mM for (difluoro[4-[(phenylamino)methyl]phenyl]methyl)phosphonic acid (above, pH 6.2, 37°C) [Rawls 2009]; 0.1 mM for [difluoro[4-(1-methyl-1H-pyrazol-4-yl)phenyl]methyl]phosphonic acid (above, pH 6.2, 37°C) [Rawls 2009]; 0.1 mM for [biphenyl-4-yl(difluoro)methyl]phosphonic acid (above, pH 6.2, 37°C) [Rawls 2009]; 0.1 mM for [difluoro[4-(propan-2-ylcarbamoyl)phenyl]methyl]phosphonic acid (above, pH 6.2, 37°C) [Rawls 2009]; 0.1 mM for [difluoro[4-(phenylsulfamoyl)phenyl]methyl]phosphonic acid (above, pH 6.2, 37°C) [Rawls 2009]; 0.00015 mM for F1S-6C-W11 [Tan 2009]; 0.00017 mM for H1-5C-W11 [Tan 2009]; 0.008 mM for (3S,9R)-3-(4-hydroxybenzyl)-9-[(R)-phenyl(phenylamino)methyl]-1,4,7-triazecane-2,5,8-trione (pH 7.5, 25°C) [Chandra 2010]; 0.0363 mM for benzyl (3R,6S)-4,9-dioxo-3-[(R)-phenyl(phenylamino)methyl]-1,5-diazonane-6-carboxylate (pH 7.5, 25°C) [Chandra 2010]
Ki in Mycobacterium tuberculosis: 0.0855 mM for (9R)-9-[(R)-phenyl(phenylamino)methyl]-1,4,7-triazecane-2,5,8-trione (pH 7.5, 25°C) [Chandra 2010]; 0.14 mM for (6R)-6-[(R)-phenyl(phenylamino)methyl]-1,4-diazepane-2,5-dione (pH 7.5, 25°C) [Chandra 2010]; 0.199 mM for (3S,6S,9R,12R)-3,6,9-trimethyl-12-[(R)-phenyl(phenylamino)methyl]-1,4,7,10-tetraazacyclotridecane-2,5,8,11-tetrone (pH 7.5, 25°C) [Chandra 2010]; 0.215 mM for (9R)-9-[(R)-furan-2-yl(phenylamino)methyl]-1,4,7-triazecane-2,5,8-trione (pH 7.5, 25°C) [Chandra 2010]; 0.22 mM for (3S,6S,9R)-3,6-dimethyl-9-[(R)-phenyl(phenylamino)methyl]-1,4,7-triazecane-2,5,8-trione (pH 7.5, 25°C) [Chandra 2010]; 0.000044 mM for 6-hydroxy-2-phenyl-3-((3-trifluoromethyl)phenyl)benzofuran-5-carboxylic acid (at 25°C in 50 mM 3,3-dimethylglutarate buffer, pH 7.0) [He 2013]
IC50 in Mycobacterium tuberculosis: 0.00471 mM for methyl (6S,10S)-12-[(4,6-dichloro-2H-chromen-3-yl)methyl]-9-oxo-6,7,8,9,10,11-hexahydro-5H-6,10-epiminocycloocta[b]indole-8-carboxylate (inhibition of MptpB) [Noeren-Mueller 2008]; 0.00595 mM for methyl (6S,10S)-12-[(5-methylfuran-2-yl)methyl]-9-oxo-6,7,8,9,10,11-hexahydro-5H-6,10-epiminocycloocta[b]indole-8-carboxylate (inhibition of MptpB) [Noeren-Mueller 2008]; 0.0061 mM for methyl (6S,10S)-12-(3-hydroxybenzyl)-9-oxo-6,7,8,9,10,11-hexahydro-5H-6,10-epiminocycloocta[b]indole-8-carboxylate (inhibition of MptpB) [Noeren-Mueller 2008]; 0.00704 mM for methyl (6S,10S)-12-[(4-chloro-6-fluoro-2H-chromen-3-yl)methyl]-9-oxo-6,7,8,9,10,11-hexahydro-5H-6,10-epiminocycloocta[b]indole-8-carboxylate (inhibition of MptpB) [Noeren-Mueller 2008]; 0.00826 mM for methyl (6S,10S)-12-(3,4-dichlorobenzyl)-9-oxo-6,7,8,9,10,11-hexahydro-5H-6,10-epiminocycloocta[b]indole-8-carboxylate (inhibition of MptpB) [Noeren-Mueller 2008]; 0.00964 mM for methyl (6S,10S)-12-(2-hydroxybenzyl)-9-oxo-6,7,8,9,10,11-hexahydro-5H-6,10-epiminocycloocta[b]indole-8-carboxylate (inhibition of MptpB) [Noeren-Mueller 2008]; 0.0107 mM for methyl (6S,10S)-12-(3-bromo-4-fluorobenzyl)-9-oxo-6,7,8,9,10,11-hexahydro-5H-6,10-epiminocycloocta[b]indole-8-carboxylate (inhibition of MptpB) [Noeren-Mueller 2008]; 0.0116 mM for methyl (6S,10S)-12-[(5-chloro-1H-indol-3-yl)methyl]-9-oxo-6,7,8,9,10,11-hexahydro-5H-6,10-epiminocycloocta[b]indole-8-carboxylate (inhibition of MptpB) [Noeren-Mueller 2008]; 0.0084 mM for (2E)-1-(2,5-dimethoxyphenyl)-3-(2-naphthyl)-2-propen-1-one (pH 8.0, 37°C) [Chiaradia 2008]; 0.0231 mM for (2E)-1-(3,4-dimethoxyphenyl)-3-(2-naphthyl)-2-propen-1-one (pH 8.0, 37°C) [Chiaradia 2008]; 0.0395 mM for (2E)-1-(2,5-dimethoxyphenyl)-3-(naphth-1-yl)-2-propen-1-one (pH 8.0, 37°C) [Chiaradia 2008]; 0.0502 mM for (2E)-1-(2'-hydroxyphenyl)-3-(1-naphthyl)-2-propen-1-one (pH 8.0, 37°C) [Chiaradia 2008]; 0.0537 mM for (2E)-1-(3-methoxy-4-hydroxyphenyl)-3-(2-naphthyl)-2-propen-1-one (pH 8.0, 37°C) [Chiaradia 2008]

References:
[Aoyama 1999] Aoyama, K.; Matsuda, T.; Aoki, N. Characterization of newly identified four isoforms for a putative cytosolic protein tyrosine phosphatase PTP36 (1999), Biochem. Biophys. Res. Commun., 266, 523-531.
[Dosil 1996] Dosil, M.; Leibman, N.; Lemischka, I.R. Cloning and characterization of fetal liver phosphatase1, a nuclear protein tyrosine phosphatase isolated from hematopoietic stem cells (1996), Blood, 88, 4510-4525.
[Koul 2000] Koul, A.; Choidas, A.; Treder, M.; Tyagi, A.K.; Drlica, K.; Singh, Y.; Ullrich, A. Cloning and characterization of secretory tyrosine phosphatases of Mycobacterium tuberculosis (2000), J. Bacteriol., 182, 5425-5432.
[Madhurantakam 2005] Madhurantakam, C.; Rajakumara, E.; Mazumdar, P.A.; Saha, B.; Mitra, D.; Wiker, H.G.; Sankaranarayanan, R.; Das, A.K. Crystal structure of low-molecular-weight protein tyrosine phosphatase from Mycobacterium tuberculosis at 1.9-A resolution (2005), J. Bacteriol., 187, 2175-2181.
[Haj 2005] Haj, F.G.; Zabolotny, J.M.; Kim, Y.B.; Kahn, B.B.; Neel, B.G. Liver-specific protein-tyrosine phosphatase 1B (PTP1B) re-expression alters glucose homeostasis of PTP1B-/-mice (2005), J. Biol. Chem., 280, 15038-15046.
[Maksumova 2005] Maksumova, L.; Le, H.T.; Muratkhodjaev, F.; Davidson, D.; Veillette, A.; Pallen, C.J. Protein tyrosine phosphatase alpha regulates Fyn activity and Cbp/PAG phosphorylation in thymocyte lipid rafts (2005), J. Immunol., 175, 7947-7956.
[Grundner 2005] Grundner, C.; Ng, H.L.; Alber, T. Mycobacterium tuberculosis protein tyrosine phosphatase PtpB structure reveals a diverged fold and a buried active site (2005), Structure, 13, 1625-1634.
[Tiganis 2007] Tiganis, T.; Bennett, A.M. Protein tyrosine phosphatase function: the substrate perspective (2007), Biochem. J., 402, 1-15.
[Besco 2006] Besco, J.A.; Hooft van Huijsduijnen, R.; Frostholm, A.; Rotter, A. Intracellular substrates of brain-enriched receptor protein tyrosine phosphatase rho (RPTPrho/PTPRT) (2006), Brain Res., 1116, 50-57.
[Kraut-Cohen 2008] Kraut-Cohen, J.; Muller, W.J.; Elson, A. Protein tyrosine phosphatase epsilon regulates Shc signaling in a kinase-specific manner: increasing coherence in tyrosine phosphatase signaling (2008), J. Biol. Chem., 283, 4612-4621.
[Noordman 2006] Noordman, Y.E.; Jansen, P.A.; Hendriks, W.J. Tyrosine-specific MAPK phosphatases and the control of ERK signaling in PC12 cells (2006), J. Mol. Signal., 1, 2006.
[Tiran 2006] Tiran, Z.; Peretz, A.; Sines, T.; Shinder, V.; Sap, J.; Attali, B.; Elson, A. Tyrosine phosphatases epsilon and alpha perform specific and overlapping functions in regulation of voltage-gated potassium channels in Schwann cells (2006), Mol. Biol. Cell, 17, 4330-4342.
[Hendriks 2009] Hendriks, W.J.; Dilaver, G.; Noordman, Y.E.; Kremer, B.; Fransen, J.A. PTPRR protein tyrosine phosphatase isoforms and locomotion of vesicles and mice (2009), Cerebellum, 8, 80-88.
[Nakamura 2008] Nakamura, Y.; Patrushev, N.; Inomata, H.; Mehta, D.; Urao, N.; Kim, H.W.; Razvi, M.; Kini, V.; Mahadev, K.; Goldstein, B.J.; McKinney, R.; Fukai, T.; Ushio-Fukai, M. Role of protein tyrosine phosphatase 1B in vascular endothelial growth factor signaling and cell-cell adhesions in endothelial cells (2008), Circ. Res., 102, 1182-1191.
[Granot-Attas 2008] Granot-Attas, S.; Elson, A. Protein tyrosine phosphatases in osteoclast differentiation, adhesion, and bone resorption (2008), Eur. J. Cell Biol., 87, 479-490.
[Samayawardhena 2008] Samayawardhena, L.A.; Pallen, C.J. Protein-tyrosine phosphatase alpha regulates stem cell factor-dependent c-Kit activation and migration of mast cells (2008), J. Biol. Chem., 283, 29175-29185.
[McAlees 2009] McAlees, J.W.; Sanders, V.M. Hematopoietic protein tyrosine phosphatase mediates beta2-adrenergic receptor-induced regulation of p38 mitogen-activated protein kinase in B lymphocytes (2009), Mol. Cell. Biol., 29, 675-686.
[Young 2008] Young, J.A.; Becker, A.M.; Medeiros, J.J.; Shapiro, V.S.; Wang, A.; Farrar, J.D.; Quill, T.A.; Hooft van Huijsduijnen, R.; van Oers, N.S. The protein tyrosine phosphatase PTPN4/PTP-MEG1, an enzyme capable of dephosphorylating the TCR ITAMs and regulating NF-kappaB, is dispensable for T cell development and/or T cell effector functions (2008), Mol. Immunol., 45, 3756-3766.
[Bauler 2008] Bauler, T.J.; Hendriks, W.J.; King, P.D. The FERM and PDZ domain-containing protein tyrosine phosphatases, PTPN4 and PTPN3, are both dispensable for T cell receptor signal transduction (2008), PLoS ONE, 3, e4014.
[Noeren-Mueller 2008] Noeren-Mueller, A.; Wilk, W.; Saxena, K.; Schwalbe, H.; Kaiser, M.; Waldmann, H. Discovery of a new class of inhibitors of Mycobacterium tuberculosis protein tyrosine phosphatase B by biology-oriented synthesis (2008), Angew. Chem., 47, 5973-5977.
[Chiaradia 2008] Chiaradia, L.D.; Mascarello, A.; Purificacao, M.; Vernal, J.; Cordeiro, M.N.; Zenteno, M.E.; Villarino, A.; Nunes, R.J.; Yunes, R.A.; Terenzi, H. Synthetic chalcones as efficient inhibitors of Mycobacterium tuberculosis protein tyrosine phosphatase PtpA (2008), Bioorg. Med. Chem. Lett., 18, 6227-6230.
[Rawls 2009] Rawls, K.A.; Lang, P.T.; Takeuchi, J.; Imamura, S.; Baguley, T.D.; Grundner, C.; Alber, T.; Ellman, J.A. Fragment-based discovery of selective inhibitors of the Mycobacterium tuberculosis protein tyrosine phosphatase PtpA (2009), Bioorg. Med. Chem. Lett., 19, 6851-6854.
[Mattila 2010] Mattila, E.; Marttila, H.; Sahlberg, N.; Kohonen, P.; Taehtinen, S.; Halonen, P.; Peraelae, M.; Ivaska, J. Inhibition of receptor tyrosine kinase signalling by small molecule agonist of T-cell protein tyrosine phosphatase (2010), BMC Cancer, 10, 7.
[Fukuda 2010] Fukuda, S.; Ohta, T.; Sakata, S.; Morinaga, H.; Ito, M.; Nakagawa, Y.; Tanaka, M.; Matsushita, M. Pharmacological profiles of a novel protein tyrosine phosphatase 1B inhibitor, JTT-551 (2010), Diabetes Obes. Metab., 12, 299-306.
[Patrignani 2010] Patrignani, C.; Lafont, D.T.; Muzio, V.; Greco, B.; Hooft van Huijsduijnen, R.; Zaratin, P.F. Characterization of protein tyrosine phosphatase H1 knockout mice in animal models of local and systemic inflammation (2010), J. Inflamm., 7, 16.
[Zhou 2010] Zhou, D.; Collins, C.A.; Wu, P.; Brown, E.J. Protein tyrosine phosphatase SHP-1 positively regulates TLR-induced IL-12p40 production in macrophages through inhibition of phosphatidylinositol 3-kinase (2010), J. Leukoc. Biol., 87, 845-855.
[Xue 2009] Xue, B.; Pulinilkunnil, T.; Murano, I.; Bence, K.K.; He, H.; Minokoshi, Y.; Asakura, K.; Lee, A.; Haj, F.; Furukawa, N.; Catalano, K.J.; Delibegovic, M.; Balschi, J.A.; Cinti, S.; Neel, B.G.; Kahn, B.B. Neuronal protein tyrosine phosphatase 1B deficiency results in inhibition of hypothalamic AMPK and isoform-specific activation of AMPK in peripheral tissues (2009), Mol. Cell. Biol., 29, 4563-4573.
[Tan 2009] Tan, L.P.; Wu, H.; Yang, P.Y.; Kalesh, K.A.; Zhang, X.; Hu, M.; Srinivasan, R.; Yao, S.Q. High-throughput discovery of Mycobacterium tuberculosis protein tyrosine phosphatase B (MptpB) inhibitors using click chemistry (2009), Org. Lett., 11, 5102-5105.
[Chandra 2010] Chandra, K.; Dutta, D.; Das, A.K.; Basak, A. Design, synthesis and inhibition activity of novel cyclic peptides against protein tyrosine phosphatase A from Mycobacterium tuberculosis (2010), Bioorg. Med. Chem., 18, 8365-8373.
[Iype 2010] Iype, T.; Sankarshanan, M.; Mauldin, I.S.; Mullins, D.W.; Lorenz, U. The protein tyrosine phosphatase SHP-1 modulates the suppressive activity of regulatory T cells (2010), J. Immunol., 185, 6115-6127.
[Harris 2013] Harris, L.K.; Frumm, S.M.; Bishop, A.C. A general assay for monitoring the activities of protein tyrosine phosphatases in living eukaryotic cells (2013), Anal. Biochem., 435, 99-105.
[Heneberg 2014] Heneberg, P. Reactive nitrogen species and hydrogen sulfide as regulators of protein tyrosine phosphatase activity (2014), Antioxid. Redox Signal., 20, 2191-2209.
[Song 2013] Song, D.D.; Chen, Y.; Li, Z.Y.; Guan, Y.F.; Zou, D.J.; Miao, C.Y. Protein tyrosine phosphatase 1B inhibits adipocyte differentiation and mediates TNFalpha action in obesity (2013), Biochim. Biophys. Acta, 1831, 1368-1376.
[Xu 2012] Xu, J.; Kurup, P.; Bartos, J.A.; Patriarchi, T.; Hell, J.W.; Lombroso, P.J. Striatal-enriched protein-tyrosine phosphatase (STEP) regulates Pyk2 kinase activity (2012), J. Biol. Chem., 287, 20942-20956.
[Stehle 2012] Stehle, T.; Sreeramulu, S.; Loehr, F.; Richter, C.; Saxena, K.; Jonker, H.R.; Schwalbe, H. The apo-structure of the low molecular weight protein-tyrosine phosphatase A (MptpA) from Mycobacterium tuberculosis allows for better target-specific drug development (2012), J. Biol. Chem., 287, 34569-34582.
[He 2013] He, Y.; Xu, J.; Yu, Z.H.; Gunawan, A.M.; Wu, L.; Wang, L.; Zhang, Z.Y. Discovery and evaluation of novel inhibitors of Mycobacterium protein tyrosine phosphatase B from the 6-hydroxy-benzofuran-5-carboxylic acid scaffold (2013), J. Med. Chem., 56, 832-842.
[Sun 2012] Sun, G.; Cheng, S.Y.; Chen, M.; Lim, C.J.; Pallen, C.J. Protein tyrosine phosphatase alpha phosphotyrosyl-789 binds BCAR3 to position Cas for activation at integrin-mediated focal adhesions (2012), Mol. Cell. Biol., 32, 3776-3789.
[Hengge 2015] Hengge, A.C. Kinetic isotope effects in the characterization of catalysis by protein tyrosine phosphatases (2015), Biochim. Biophys. Acta, 1854, 1768-1775 .
[Segerer 2018] Segerer, G.; Engelmann, D.; Kaestner, A.; Troetzmueller, M.; Koefeler, H.; Stigloher, C.; Thiele, C.; Jeanclos, E.; Gohla, A. A phosphoglycolate phosphatase/AUM-dependent link between triacylglycerol turnover and epidermal growth factor signaling (2018), Biochim. Biophys. Acta, 1863, 584-594 .
[Seifried 2016] Seifried, A.; Bergeron, A.; Boivin, B.; Gohla, A. Reversible oxidation controls the activity and oligomeric state of the mammalian phosphoglycolate phosphatase AUM (2016), Free Radic. Biol. Med., 97, 75-84 .
[Schneble 2017] Schneble, N.; Mueller, J.; Kliche, S.; Bauer, R.; Wetzker, R.; Boehmer, F.D.; Wang, Z.Q.; Mueller, J.P. The protein-tyrosine phosphatase DEP-1 promotes migration and phagocytic activity of microglial cells in part through negative regulation of fyn tyrosine kinase (2017), Glia, 65, 416-428 .
[Clarke 2017] Clarke, F.; Jordan, C.K.; Gutierrez-Martinez, E.; Bibby, J.A.; Sanchez-Blanco, C.; Cornish, G.H.; Dai, X.; Rawlings, D.J.; Zamoyska, R.; Guermonprez, P.; Cope, A.P.; Purvis, H.A. Protein tyrosine phosphatase PTPN22 is dispensable for dendritic cell antigen processing and promotion of T-cell activation by dendritic cells (2017), PLoS ONE, 12, e0186625 .
[Margenat 2015] Margenat, M.; Labandera, A.M.; Gil, M.; Carrion, F.; Purificacao, M.; Razzera, G.; Portela, M.M.; Obal, G.; Terenzi, H.; Pritsch, O.; Duran, R.; Ferreira, A.M.; Villarino, A. New potential eukaryotic substrates of the mycobacterial protein tyrosine phosphatase PtpA hints of a bacterial modulation of macrophage bioenergetics state (2015), Sci. Rep., 5, 8819 .